MNXR168532: reaction in the MetaNetX namespace

Reaction: (9Z,12Z)-octadecadienoate + H(+) + 1-octadecanoyl-sn-glycero-3-phosphoserine = 1-octadecanoyl-2-(9Z,12Z-octadecadienoyl)-sn-glycero-3-phosphoserine + H2O
Mass and charge balanced.

The same reaction in each source database:
- Rhea 44516: 1-octadecanoyl-2-(9Z,12Z-octadecadienoyl)-sn-glycero-3-phosphoserine + H2O = 1-octadecanoyl-sn-glycero-3-phosphoserine + (9Z,12Z)-octadecadienoate + H(+)
